UDP-N-acetylglucosamine 4-epimerase
EC 5.1.3.7
Class: Isomerases > Racemases and epimerases > Acting on carbohydrates and derivatives
Systematic name: UDP-N-acetyl-alpha-D-glucosamine 4-epimerase
Also called: UDP acetylglucosamine epimerase; uridine diphosphoacetylglucosamine epimerase; uridine diphosphate N-acetylglucosamine-4-epimerase; uridine 5'-diphospho-N-acetylglucosamine-4-epimerase; UDP-N-acetyl-D-glucosamine 4-epimerase

## Reaction
  UDP-N-acetyl-alpha-D-glucosamine = UDP-N-acetyl-alpha-D-galactosamine

## Reactions in KEGG
  UDP-N-acetyl-alpha-D-glucosamine <=> UDP-N-acetyl-D-galactosamine (R00418)

## Substrates
  UDP-N-acetyl-alpha-D-glucosamine

## Products
  UDP-N-acetyl-alpha-D-galactosamine

## Pathways
  Amino sugar and nucleotide sugar metabolism (map00520)
  O-Antigen nucleotide sugar biosynthesis (map00541)
  Metabolic pathways (map01100)

## Orthologs
  UDP-N-acetylglucosamine/UDP-N-acetyl-alpha-D-glucosaminouronate 4-epimerase (wbpP, K02473)

## History
  EC 5.1.3.7 created 1965

## References
  GLASER L. The biosynthesis of N-acetylgalactosamine. J Biol Chem 234:2801-5 (1959) PMID:13828347
  KORNFELD S and GLASER L. The synthesis of thymidine-linked sugars. v. thymidine diphosphate-amino sugars. J Biol Chem 237:3052-9 (1962) PMID:14034827
